Organism: Homo sapiens
Source: Phospho.ELM

Substrates and sites (1):
- CASP6 (caspase 6): S257

Kinase or kinase group: NuaK1 (NUAK family kinase 1)
